Reaction: (-)-Jasmonic acid + JOX2 <-> Enzyme-ligand complex (SABIO-RK)

Arabidopsis thaliana: With 2-oxoglutarate as one donor, and incorporation of one atom of oxygen into each donor (EC 1.14.11), JOX2 (Q9FFF6). Source: Structure-guided analysis of Arabidopsis JASMONATE-INDUCED OXYGENASE (JOX) 2 reveals key residues for recognition of jasmonic acid substrate by plant JOXs (PMID 33516967).
  - (-)-Jasmonic acid + JOX2 => Enzyme-ligand complex; cofactor 2-Oxoglutarate, Fe2+
  - (-)-Jasmonic acid + JOX2 => Enzyme-ligand complex; cofactor Fe2+, 2-Oxoglutarate
  - JOX2 + (-)-Jasmonic acid => Enzyme-ligand complex; cofactor Fe2+, 2-Oxoglutarate